Glycine receptor subunit alpha-1 (gene GLRA1, UniProt P57695, BMDBP01848)

Organism: Bos taurus
Type: enzyme
General function: Involved in chloride ion binding
Specific function: Glycine receptors are ligand-gated chloride channels. Channel opening is triggered by extracellular glycine. Channel opening is also triggered by taurine and beta-alanine. Channel characteristics depend on the subunit composition; heteropentameric channels are activated by lower glycine levels and display faster desensitization (By similarity). Plays an important role in the down-regulation of neuronal excitability (PubMed:11178872). Contributes to the generation of inhibitory postsynaptic currents. Channel activity is potentiated by ethanol (By similarity). Potentiation of channel activity by intoxicating levels of ethanol contribute to the sedative effects of ethanol (By similarity).

Associated metabolites:
Glycine; Taurine; Chlorine